MNXR206851: reaction in the MetaNetX namespace

Reaction: PMF (MNXM01) [side 1] + Seryl-Arginyl-Tryptophan (MNXM1560743) [side 1] = PMF (MNXM01) [side 2] + Seryl-Arginyl-Tryptophan (MNXM1560743) [side 2]
Mass and charge balanced. Transport between compartments.
Compounds:
- PMF (MNXM01; mnx:PMF), H, charge 1, SMILES [H+]
- Seryl-Arginyl-Tryptophan (MNXM1560743; vmhM:serargtrp), C20H30N7O5, charge 1, SMILES [H]/N=C(\N)NCCCC(N=C(O)C([NH3+])CO)C(O)=NC(CC1=CNC2=CC=CC=C12)C(=O)O

The same reaction in each source database:
- VMH SERARGTRPt: h [extracellular] + Seryl-Arginyl-Tryptophan [extracellular] => h [cytosol] + Seryl-Arginyl-Tryptophan [cytosol]
